C-1027 biosynthetic gene cluster (DoBISCUIT) (part 4 of 4)

Organism: Streptomyces globisporus; strain C-1027

- sgcE7 (C1027_00500, AY048670 64131-62782, -): putative cytochrome P450. 3.3 modification reduction
  note: ORF42
  PMID 12183628: Biosynthesis of the enediyne antitumor antibiotic C-1027. (Science. , 2002) Curator's comment: C-1027の生合成遺伝子クラスターの報告 SgcE6, SgcE7, SgcE9 は様々なoxidoreductaseに相同性を示すと記述あり。 SgcE7の機能解析はされていない。 Related Reference ACC O23365 PmId PMID 19939422: Over-expression of Arabidopsis thaliana carotenoid hydroxylases individually and in combination with a beta-carotene ketolase provides insight into in vivo functions. (Phytochemistry. , 2010) Curator's comment: Arabidopsis thaliana_CYP97B3 Cytochrome P450 97B3 25%id 7e-41 ferredoxin-dependent non-heme di-iron monooxygenases(AtB1)とheme-containing cytochrome P450(CYP) monooxygenases(CYP97A3 and CYP97C1) とhydroxylase候補(CYP97B3)の過剰発現株を作製。alpha-caroteneとbeta-caroteneのbeta-, epsilon-rings の修飾におけるhydroxylase classesの役割を調べた。 foliar carotenoid profiles分析は、CYP97B3がcarotenoid biosynthesisに関与することを示した。そしてknock-out mutantsの解析によりhydroxylase activitiesを確かめた。carotenoid biosynthesisにおいて、multifunctional enzymesとして機能すると示唆された。 Family/Domain FD IPR001128 Curator's comment: [IPR001128] Cytochrome P450 (Family)
- sgcE6 (C1027_00510, AY048670 64676-64128, -): NADH-dependent FAD reductase. two-component system (S)-3-chloro-4,5-dihydroxy-beta-phenylalanine; 3.3 modification reduction
  note: ORF45
  PMID 12183628: Biosynthesis of the enediyne antitumor antibiotic C-1027. (Science. , 2002) PMID 19817865: Characterization of SgcE6, the flavin reductase component supporting FAD-dependent halogenation and hydroxylation in the biosynthesis of the enediyne antitumor antibiotic C-1027. (FEMS Microbiol Lett. , 2009) Curator's comment: [PMID:12183628] C-1027の生合成遺伝子クラスターの報告 SgcE6, SgcE7, SgcE9 は様々なoxidoreductaseに似ていると記述有り。 [PMID:19817865] SgcE6の機能解析 Sequence alignmentは、SgcE6がClass I flavin reductasesのHpaC-like subfamilyであることを示した。 SgcE6 は基質として唯一NADH と FADを認識した。FAD and NADH substratesに対するカイネティクス解析は、 flavin reductase enzymesのタイプのKm valuesを示した。 SgcE6は、flavin-dependent halogenase SgcC3 and monooxygenase SgcCへreduced flavinを提供することができるflavin reductaseだとしている。
- sgcE (C1027_00520, AY048670 70576-64757, -): polyketide synthase. iterative enediyne core; 1.1 PKS
  note: ORF46
  modules and substrates: A1 acetyl-CoA; malonyl-CoA
  domain order (lower case is inactive): KS - AT - ACP - KR - DH - PPT
  PMID 12183628: Biosynthesis of the enediyne antitumor antibiotic C-1027. (Science. , 2002) PMID 12536216: A genomics-guided approach for discovering and expressing cryptic metabolic pathways. (Nat Biotechnol. , 2003) PMID 14528002: Rapid PCR amplification of minimal enediyne polyketide synthase cassettes leads to a predictive familial classification model. (Proc Natl Acad Sci U S A. , 2003) PMID 18223152: A phosphopantetheinylating polyketide synthase producing a linear polyene to initiate enediyne antitumor antibiotic biosynthesis. (Proc Natl Acad Sci U S A. , 2008) PMID 25019332: Enediyne polyketide synthases stereoselectively reduce the beta-ketoacyl intermediates to beta-D-hydroxyacyl intermediates in enediyne core biosynthesis. (Org Lett. , 2014) Curator's comment: [PMID:12183628] C-1027の生合成遺伝子クラスターの報告 SgcE: PKS: KS, AT, (ACP), KR, DH, TD *TD: COOH-teminal domain sgcE不活性化株は、C-1027の生産ができなかった。相補実験にてC-1027の生産が回復したことも確認している。このことは、C-1027のenedyine core生合成経路はpolyketide pathwayを経由することを示した。 SgcEは、iterative processにおいてacetyl and malonyl CoAからnascent linear polyunsahlrated intermediateの構築を触媒すると想定されている。その後、the two yne groupsの供給のための非飽和とenedyine coreを産生するための環化が起こると推測している。 --- [PMID:12536216] warhead cassette(UNBL-UNBV-UNBU-PKSE-TEBC)の報告 warhead cassette(UNBL-UNBV-UNBU-PKSE-TEBC)はactinomyceteにおいて全てのenediyne生合成遺伝子座で保存されているが、機能は未知のままである。enediyne warheadのformation, stabilization, or transport に関与しているのではないかと推測している。C-1027ではTEBC(thioesterase)のみが離れて存在する。 --- [PMID:14528002] SgcEはhead-to-tail 
- sgcE5 unbU (C1027_00530, AY048670 71703-70573, -): hypothetical protein. enediyne core; 5.3 uncharacterized protein (biosynthesis involved)
  note: ORF47
  PMID 12183628: Biosynthesis of the enediyne antitumor antibiotic C-1027. (Science. , 2002) PMID 12536216: A genomics-guided approach for discovering and expressing cryptic metabolic pathways. (Nat Biotechnol. , 2003) Curator's comment: [PMID:12183628] C-1027の生合成遺伝子クラスターの報告 sgcE5は高く保存されているものの、機能のわかっているものとの相同性は見られないと記述あり。 [PMID:12536216] warhead cassette(UNBL-UNBV-UNBU-PKSE-TEBC)の報告。 warhead cassette(UNBL-UNBV-UNBU-PKSE-TEBC)はactinomyceteにおいて全てのenediyne生合成遺伝子座で保存されているが、機能は未知のままである。enediyne warheadのformation, stabilization, or transport に関与しているのではないかと推測している。C-1027ではTEBC(thioesterase)のみが離れて存在する。 UNBUは、7 or 8のmembrane-spanning alpha helicesを持つ内在性膜蛋白質だと推定している。
- sgcE4 unbV (C1027_00540, AY048670 73628-71700, -): hypothetical protein. enediyne core; 5.3 uncharacterized protein (biosynthesis involved)
  note: ORF48
  PMID 12183628: Biosynthesis of the enediyne antitumor antibiotic C-1027. (Science. , 2002) PMID 12536216: A genomics-guided approach for discovering and expressing cryptic metabolic pathways. (Nat Biotechnol. , 2003) Curator's comment: [PMID:12183628] C-1027の生合成遺伝子クラスターの報告 Fig.2にてcluster内に表示されているのみ。 特に記述なし。 [PMID:12536216] warhead cassette(UNBL-UNBV-UNBU-PKSE-TEBC)の報告 warhead cassette(UNBL-UNBV-UNBU-PKSE-TEBC)はactinomyceteにおいて全てのenediyne生合成遺伝子座で保存されているが、機能は未知のままである。enediyne warheadのformation, stabilization, or transport に関与しているのではないかと推測している。C-1027ではTEBC(thioesterase)のみが離れて存在する。 UNBVの構造解析は、N末端シグナル配列と共にsecreted proteinを持っていた。 Related Reference ACC Q84HJ0 NITE Dynm_00160 PmId PMID 18328078: The biosynthetic genes encoding for the production of the dynemicin enediyne core in Micromonospora chersina ATCC53710. (FEMS Microbiol Lett. , 2008) Curator's comment: Micromonospora chersina_dynU14 DynU14 dynemicin生合成遺伝子 dynE8, orf8, dynU15, dynU14 and orf23の欠損株を作製し、培養液中の産物をHPLCにて検出。orf8はdynemicin Aが検出できたが、dynE8, dynU15, dynU14,orf23の欠損株はdynemicin Aが検出できなかった。ただし、orf23の欠損株はdynemicin Aの新規化合物が検出された。 よって、dynE8, dynU15, dynU14はdynemicin Aに必須であることを示した。 dynU15, U14, T3, E8, E7は、minimal enediyne cassetteとして知られている遺伝子。 DynU15, U14, T3はconserved unknown proteins。
- sgcE3 unbL (C1027_00550, AY048670 74611-73625, -): hypothetical protein. enediyne core; 5.3 uncharacterized protein (biosynthesis involved)
  note: ORF49
  PMID 12183628: Biosynthesis of the enediyne antitumor antibiotic C-1027. (Science. , 2002) PMID 12536216: A genomics-guided approach for discovering and expressing cryptic metabolic pathways. (Nat Biotechnol. , 2003) Curator's comment: [PMID:12183628] C-1027の生合成遺伝子クラスターの報告 ORF49=sgcE3 sgcE3は高く保存されているものの、機能のわかっているものとの相同性は見られないと記述あり。 [PMID:12536216] warhead cassette(UNBL-UNBV-UNBU-PKSE-TEBC)の報告 warhead cassette(UNBL-UNBV-UNBU-PKSE-TEBC)はactinomyceteにおいて全てのenediyne生合成遺伝子座で保存されているが、機能は未知のままである。enediyne warheadのformation, stabilization, or transport に関与しているのではないかと推測している。C-1027ではTEBC(thioesterase)のみが離れて存在する。 Related Reference ACC Q84HJ1 NITE Dynm_00150 PmId PMID 18328078: The biosynthetic genes encoding for the production of the dynemicin enediyne core in Micromonospora chersina ATCC53710. (FEMS Microbiol Lett. , 2008) Curator's comment: Micromonospora chersina_dynU15 DynU15 Dynemicin生合成遺伝子 dynE8, orf8, dynU15, dynU14 and orf23の欠損株を作製し、培養液中の産物をHPLCにて検出。orf8はdynemicin Aが検出できたが、dynE8, dynU15, dynU14,orf23の欠損株はdynemicin Aが検出できなかった。ただし、orf23の欠損株はdynemicin Aの新規化合物が検出された。 よって、dynE8, dynU15, dynU14 はdynemicin Aに必須であることを示した。 dynU15, U14, T3, E8, E7は、minimal enediyne cassetteとして知られている遺伝子。 DynU15, U14, T3はconserved unknown proteins。
- sgcE2 (C1027_00560, AY048670 75688-74942, -): hypothetical protein. 5.4 hypothetical protein
  note: ORF50
  PMID 12183628: Biosynthesis of the enediyne antitumor antibiotic C-1027. (Science. , 2002) Curator's comment: [PMID:12183628] C-1027の生合成遺伝子クラスターの報告 ORF50=sgcE2 sgcE2は高く保存されているものの、機能のわかっているものとの相同性は見られないと記述あり。 Related Reference ACC Q8GMD8 NITE C1027_00550 PmId PMID 12183628: Biosynthesis of the enediyne antitumor antibiotic C-1027. (Science. , 2002) PMID 12536216: A genomics-guided approach for discovering and expressing cryptic metabolic pathways. (Nat Biotechnol. , 2003) Curator's comment: Streptomyces globisporus Putative uncharacterized protein DoBISCUIT:hypothetical protein_sgcE3(unbL) [PMID:12183628] C-1027の生合成遺伝子クラスターの報告 ORF49=sgcE3 sgcE3は高く保存されているものの、機能のわかっているものとの相同性は見られないと記述あり。 [PMID:12536216] warhead cassette(UNBL-UNBV-UNBU-PKSE-TEBC)の報告 warhead cassette(UNBL-UNBV-UNBU-PKSE-TEBC)はactinomyceteにおいて全てのenediyne生合成遺伝子座で保存されているが、機能は未知のままである。enediyne warheadのformation, stabilization, or transport に関与しているのではないかと推測している。C-1027ではTEBC(thioesterase)のみが離れて存在する。 ACC Q84HJ1 NITE Dynm_00150 PmId PMID 18328078: The biosynthetic genes encoding for the production of the dynemicin enediyne core in Micromonospora chersina ATCC53710. (FEMS Microbiol Lett. , 2008) Curator's comment: Micromonospora chersina_dynU15 DynU15 Dynemicin生合成遺伝子 dynE8, orf8, dynU15, dynU14 and orf23の欠損株を作製し、培養液中の産物をHPLCにて検出。orf8はdynemicin Aが検出できたが、dynE8, dynU15, dynU14,orf23の欠損株はdynemicin Aが検出できなかった。ただし、orf23の欠損株はdynemicin Aの新規化合物が検出された。 よって、dynE8, dynU15, dynU14 はdynemicin Aに必須であることを示した。 dynU15, U14, T3, E8, E7は、mini
- sgcE1 (C1027_00570, AY048670 76316-75873, -): putative HxlR family transcriptional regulator. 5.1 general function
  note: ORF51
  PMID 12183628: Biosynthesis of the enediyne antitumor antibiotic C-1027. (Science. , 2002) PMID 21250756: Improvement of the enediyne antitumor antibiotic C-1027 production by manipulating its biosynthetic pathway regulation in Streptomyces globisporus. (J Nat Prod. , 2011) Curator's comment: [PMID:1218628] C-1027の生合成遺伝子クラスターの報告 ORF51=sgcE1 SgcE1は機能が同定されているタンパクとの相同性は見られないと記述あり。 [PMID:21250756] SgcR, SgcEの機能解析 putative DNA-binding proteinsと推定されるsgcE1,sgcRの不活性化株作製。sgcE1はC-1027の生合成に影響を与えなかったがsgcR不活性化株はC-1027とheptaeneのtitersが著しく増加した。S.globisporus wild-typeとsgcE1の不活性化株間でassayに変化は見られないことから、SgcE1はC-1027 biosynthesisに必須ではないことを示した。enediyne core biosynthesis geneだけでなくregulatory geneでもないことを示した。sgcE1の機能は明らかになっていない。 Related Reference ACC P42406 PmId PMID 10572115: Bacillus subtilis yckG and yckF encode two key enzymes of the ribulose monophosphate pathway used by methylotrophs, and yckH is required for their expression. (J Bacteriol. , 1999) PMID 15978081: HxlR, a member of the DUF24 protein family, is a DNA-binding protein that acts as a positive regulator of the formaldehyde-inducible hxlAB operon in Bacillus subtilis. (Mol Microbiol. , 2005) Curator's comment: Bacillus subtilis HTH-type transcriptional activator HxlR _hxlR BSU03470 Blast id32%, 2e-07 [PMID:10572115] 破壊株の実験から、YckH(hxlR)は、3-hexulose-6-phosphate synthaseをコードするhxlA(yckG)と6-phospho-3-hexuloisomeraseをコードするhxlB(yckF)からなる hxlAB operonをpositiveに制御している転写因子ではないかとされている。 -- [PMID:15978081] HxlRのリコンビナントをE. coliを用いて作成し、HxlRがhxlAB ope
- sgcS (C1027_00580, AY048670 76421-77026, +): hypothetical protein. 5.4 hypothetical protein
  note: ORF52
  PMID 12183628: Biosynthesis of the enediyne antitumor antibiotic C-1027. (Science. , 2002) Curator's comment: C-1027の生合成遺伝子クラスターの報告 ORF52=sgcS Fig.2のclusterに載っているのみ。 特に記述ない。
- sgcT (C1027_00590, AY048670 77031-77492, +): hypothetical protein. 5.4 hypothetical protein
  note: ORF53
  PMID 12183628: Biosynthesis of the enediyne antitumor antibiotic C-1027. (Science. , 2002) Curator's comment: C-1027の生合成遺伝子クラスターの報告 ORF53=sgcT Fig.2のcluster一覧に載っているのみ。 特に記述ない。
- sgcR3 (C1027_00600, AY048670 78769-77582, -): transcriptional activator. 4.1 transcriptional regulator
  note: ORF54
  PMID 12183628: Biosynthesis of the enediyne antitumor antibiotic C-1027. (Science. , 2002) PMID 19159491: Role of sgcR3 in positive regulation of enediyne antibiotic C-1027 production of Streptomyces globisporus C-1027. (BMC Microbiol. , 2009) Curator's comment: [PMID:12183628] C-1027の生合成遺伝子クラスターの報告 ORF54=sgcR3 genebank ID ORF55(=C1027_00610(論文中ではORF54としている))を不活性化するとC-1027の生合成に影響はないことから、sgcR3までがC-1027生合成clusterだとしている。 [PMID:19159491] C-1027の生合成遺伝子で制御遺伝子としてSgcR1,R2,R3を同定。そのうちのSgcR3に関しての機能解析論文。 sgcR3過剰発現株はC-1027の産生能が上がり、sgcR3欠損株はC-1027が産生されなかった。 また、sgcR3欠損株の転写解析ではsgcA1やsgcC4のような生合成構造遺伝子だけでなく、制御遺伝子sgcR1,sgcR2の転写量も減少した。 cross-complementation studyにて、sgcR3がsgcR1R2のプロモーター領域に直接結合することでsgcR1とsgcR2の転写を活性化した。
- C1027_00610 (AY048670 80060-81484, +): hypothetical protein. 5.4 hypothetical protein
  note: ORF55
  PMID 12183628: Biosynthesis of the enediyne antitumor antibiotic C-1027. (Science. , 2002) Curator's comment: C-1027の生合成遺伝子クラスターの報告 このORF55(GenBank)=C1027_00610(論文中ではORF54としている)を不活性化すると、C-1027の生合成に影響はないことから、このORFは生合成clusterではないとしている。
- C1027_00620 (AY048670 81855-81442, -): hypothetical protein. 5.4 hypothetical protein
  note: ORF56; similiar to the sequence deposited in AF12795
  PMID 12183628: Biosynthesis of the enediyne antitumor antibiotic C-1027. (Science. , 2002) Curator's comment: このORFは、C-1027生合成遺伝子クラスターと一緒に取得された配列。 論文中でorf54-59と示されているORFは、GenBankではORF55-60で登録されている。
- C1027_00630 (AY048670 82351-81881, -): hypothetical protein. 5.4 hypothetical protein
  note: ORF57
  PMID 12183628: Biosynthesis of the enediyne antitumor antibiotic C-1027. (Science. , 2002) Curator's comment: このORFは、C-1027生合成遺伝子クラスターと一緒に取得された配列。 論文中でorf54-59と示されているORFは、GenBankではORF55-60で登録されている。
- C1027_00640 (AY048670 82408-83091, +): hypothetical protein. 5.4 hypothetical protein
  note: ORF58
  PMID 12183628: Biosynthesis of the enediyne antitumor antibiotic C-1027. (Science. , 2002) Curator's comment: このORFは、C-1027生合成遺伝子クラスターと一緒に取得された配列。 論文中でorf54-59と示されているORFは、GenBankではORF55-60で登録されている。
- C1027_00650 (AY048670 83513-83115, -): hypothetical protein. 5.4 hypothetical protein
  note: ORF59; similar to the sequence deposited in AF12795
  PMID 12183628: Biosynthesis of the enediyne antitumor antibiotic C-1027. (Science. , 2002) Curator's comment: このORFは、C-1027生合成遺伝子クラスターと一緒に取得された配列。 論文中でorf54-59と示されているORFは、GenBankではORF55-60で登録されている。
- C1027_00660 (AY048670 85045-83510, -): hypothetical protein. 5.4 hypothetical protein

PKS Type: A: TypeI iterative, B: NRPS
Starter Unit: A: acetyl-CoA
Chain Length: A: 8
Sugar Unit: 4-deoxy-4-dimehtylamino-5,5-dimethyl-D-ribopyranose
Classification: Enediyne
Activity: Antibiotic, Antitumor
Composition: C43H42ClN3O13, C-1027

References
Genes for production of the enediyne antitumor antibiotic C-1027 in Streptomyces globisporus are clustered with the cagA gene that encodes the C-1027 apoprotein. Liu W, Shen B. Antimicrob Agents Chemother. 44 (2000) 382-92, PMID 10639366
Biosynthesis of the enediyne antitumor antibiotic C-1027. Liu W, Christenson SD, Standage S, Shen B. Science. 297 (2002) 1170-3, PMID 12183628
A genomics-guided approach for discovering and expressing cryptic metabolic pathways. Zazopoulos E, Huang K, Staffa A, Liu W, Bachmann BO, Nonaka K, Ahlert J, Thorson JS, Shen B, Farnet CM. Nat Biotechnol. 21 (2003) 187-90, PMID 12536216
A novel 4-methylideneimidazole-5-one-containing tyrosine aminomutase in enediyne antitumor antibiotic C-1027 biosynthesis. Christenson SD, Liu W, Toney MD, Shen B. J Am Chem Soc. 125 (2003) 6062-3, PMID 12785829
Rapid PCR amplification of minimal enediyne polyketide synthase cassettes leads to a predictive familial classification model. Liu W, Ahlert J, Gao Q, Wendt-Pienkowski E, Shen B, Thorson JS. Proc Natl Acad Sci U S A. 100 (2003) 11959-63, PMID 14528002
Kinetic analysis of the 4-methylideneimidazole-5-one-containing tyrosine aminomutase in enediyne antitumor antibiotic C-1027 biosynthesis. Christenson SD, Wu W, Spies MA, Shen B, Toney MD. Biochemistry. 42 (2003) 12708-18, PMID 14580219
Biochemical characterization of the SgcA1 alpha-D-glucopyranosyl-1-phosphate thymidylyltransferase from the enediyne antitumor antibiotic C-1027 biosynthetic pathway and overexpression of sgcA1 in Streptomyces globisporus to improve C-1027 production. Murrell JM, Liu W, Shen B. J Nat Prod. 67 (2004) 206-13, PMID 14987060
Biosynthesis of the beta-amino acid moiety of the enediyne antitumor antibiotic C-1027 featuring beta-amino acyl-S-carrier protein intermediates. Van Lanen SG, Dorrestein PC, Christenson SD, Liu W, Ju J, Kelleher NL, Shen B. J Am Chem Soc. 127 (2005) 11594-5, PMID 16104723
Substrate specificity of the adenylation enzyme SgcC1 involved in the biosynthesis of the enediyne antitumor antibiotic C-1027. Van Lanen SG, Lin S, Dorrestein PC, Kelleher NL, Shen B. J Biol Chem. 281 (2006) 29633-40, PMID 16887797
The structure of L-tyrosine 2,3-aminomutase from the C-1027 enediyne antitumor antibiotic biosynthetic pathway. Christianson CV, Montavon TJ, Van Lanen SG, Shen B, Bruner SD. Biochemistry. 46 (2007) 7205-14, PMID 17516659
Regiospecific chlorination of (S)-beta-tyrosyl-S-carrier protein catalyzed by SgcC3 in the biosynthesis of the enediyne antitumor antibiotic C-1027. Lin S, Van Lanen SG, Shen B. J Am Chem Soc. 129 (2007) 12432-8, PMID 17887753
Design and characterization of mechanism-based inhibitors for the tyrosine aminomutase SgTAM. Montavon TJ, Christianson CV, Festin GM, Shen B, Bruner SD. Bioorg Med Chem Lett. 18 (2008) 3099-102, PMID 18078753
Biosynthesis of the enediyne antitumor antibiotic C-1027 involves a new branching point in chorismate metabolism. Van Lanen SG, Lin S, Shen B. Proc Natl Acad Sci U S A. 105 (2008) 494-9, PMID 18182490
A phosphopantetheinylating polyketide synthase producing a linear polyene to initiate enediyne antitumor antibiotic biosynthesis. Zhang J, Van Lanen SG, Ju J, Liu W, Dorrestein PC, Li W, Kelleher NL, Shen B. Proc Natl Acad Sci U S A. 105 (2008) 1460-5, PMID 18223152
Characterization of the two-component, FAD-dependent monooxygenase SgcC that requires carrier protein-tethered substrates for the biosynthesis of the enediyne antitumor antibiotic C-1027. Lin S, Van Lanen SG, Shen B. J Am Chem Soc. 130 (2008) 6616-23, PMID 18426211
Role of sgcR3 in positive regulation of enediyne antibiotic C-1027 production of Streptomyces globisporus C-1027. Wang L, Hu Y, Zhang Y, Wang S, Cui Z, Bao Y, Jiang W, Hong B. BMC Microbiol. 9 (2009) 14, PMID 19159491
A free-standing condensation enzyme catalyzing ester bond formation in C-1027 biosynthesis. Lin S, Van Lanen SG, Shen B. Proc Natl Acad Sci U S A. 106 (2009) 4183-8, PMID 19246381
Characterization of SgcE6, the flavin reductase component supporting FAD-dependent halogenation and hydroxylation in the biosynthesis of the enediyne antitumor antibiotic C-1027. Van Lanen SG, Lin S, Horsman GP, Shen B. FEMS Microbiol Lett. 300 (2009) 237-41, PMID 19817865
Characterization of the SgcF epoxide hydrolase supporting an (R)-vicinal diol intermediate for enediyne antitumor antibiotic C-1027 biosynthesis. Lin S, Horsman GP, Chen Y, Li W, Shen B. J Am Chem Soc. 131 (2009) 16410-7, PMID 19856960
Manipulation of pathway regulation in Streptomyces globisporus for overproduction of the enediyne antitumor antibiotic C-1027. Chen Y, Yin M, Horsman GP, Huang S, Shen B. J Antibiot (Tokyo). 63 (2010) 482-5, PMID 20551990
Probing the active site of MIO-dependent aminomutases, key catalysts in the biosynthesis of beta-amino acids incorporated in secondary metabolites. Cooke HA, Bruner SD. Biopolymers. 93 (2010) 802-10, PMID 20577998
Improvement of the enediyne antitumor antibiotic C-1027 production by manipulating its biosynthetic pathway regulation in Streptomyces globisporus. Chen Y, Yin M, Horsman GP, Shen B. J Nat Prod. 74 (2011) 420-4, PMID 21250756
Specificity of the ester bond forming condensation enzyme SgcC5 in C-1027 biosynthesis. Lin S, Huang T, Horsman GP, Huang SX, Guo X, Shen B. Org Lett. 14 (2012) 2300-3, PMID 22519717
Draft genome sequence of Streptomyces globisporus C-1027, which produces an antitumor antibiotic consisting of a nine-membered enediyne with a chromoprotein. Wang L, Wang S, He Q, Yu T, Li Q, Hong B. J Bacteriol. 194 (2012) 4144, PMID 22815456
Predictive model for epoxide hydrolase-generated stereochemistry in the biosynthesis of nine-membered enediyne antitumor antibiotics. Horsman GP, Lechner A, Ohnishi Y, Moore BS, Shen B. Biochemistry. 52 (2013) 5217-24, PMID 23844627
Enediyne polyketide synthases stereoselectively reduce the beta-ketoacyl intermediates to beta-D-hydroxyacyl intermediates in enediyne core biosynthesis. Ge HM, Huang T, Rudolf JD, Lohman JR, Huang SX, Guo X, Shen B. Org Lett. 